# hsa-miR-6780a-3p

Organism: Mus musculus
Source: miRTarBase
Content: experimentally tested microRNA to target interactions; genes are those of the organism named

Weak evidence from HITS-CLIP聽, PMID 24038734 (1):
Klf6
